FLNC (Homo sapiens): relations recorded in PhosphoSitePlus

FLNC has its phosphorylation controlled by AKT1 [PMID 15461588, 16674116, 17494752, 18212344, 18578522, 18707149 and 38 more]; AKT2 [PMID 15461588, 16674116, 17494752, 18212344, 18578522, 18707149 and 38 more]; PRKCA [PMID 21406692, 21983960, 22424773, 22617229, 23186163, 23312004 and 4 more].